GTF3C2 (general transcription factor IIIC, polypeptide 2, beta 110kDa)
Signalling relations curated in SPIKE. Organism: Homo sapiens.

- Member of: TFIIIC (complex)
- Upstream: ATM regulates (effect not stated) GTF3C2 by phosphorylation
- Interacts with: RB1 (IP) [PMID 16189514]